Organism: Desulfitobacterium hafniense (strain DSM 10664 / DCB-2)

Member: Cyclic pyranopterin monophosphate synthase, gene moaC (Dhaf_1401), UniProt B8FNT2, EC 4.6.1.17
  (8S)-3',8-cyclo-7,8-dihydroguanosine 5'-triphosphate = cyclic pyranopterin phosphate + diphosphate [RHEA:49580]
  Function: Catalyzes the conversion of (8S)-3',8-cyclo-7,8-dihydroguanosine 5'-triphosphate to cyclic pyranopterin monophosphate (cPMP).
  Evidence for the pathway: by sequence model

Pathway: molybdopterin biosynthesis (cofactor biosynthesis) in Desulfitobacterium hafniense (strain DSM 10664 / DCB-2).
